Methacycline Action Pathway (SMP0000727, PW000704)

Organism: Homo sapiens
Category: Drug Action

Summary
Methacycline is a type of tettracycline antibiotic, which can inhibiting the aminoacyl-tRNA bind to mRNA-ribosome complex (16S part of 30S ribosomal subunit). Binding og mRNA-ribosome complex can prevent translation of RNA to protein which result in inhibtion of cell growth.

Reactions
1. Adenosine triphosphate => Adenosine monophosphate + Pyrophosphate

Metabolites
Adenosine monophosphate; Adenosine triphosphate; Pyrophosphate

References
PMID 27029415